A biochemical reaction

Equation:
ATP + Adenosine <=> ADP + AMP

Compounds:
- ATP (C00002, C10H16N5O13P3)
- ADP (C00008, C10H15N5O10P2)
- AMP (C00020, C10H14N5O7P)
- Adenosine (C00212, C10H13N5O4)

Substrate-product pairs:
- ATP / ADP (RC00002)
- AMP / Adenosine (RC00017)

Pathways:
- Purine metabolism (map00230)
- Metabolic pathways (map01100)
- Nucleotide metabolism (map01232)

Name of this reaction: ATP:adenosine 5'-phosphotransferase
KEGG reaction R00185

Enzymes:
- adenosine kinase (EC 2.7.1.20)
- deoxycytidine kinase (EC 2.7.1.74)

Orthologs:
- adenosine kinase (ADK, adoK, K00856): human ADK; budding yeast ADO1; Arabidopsis ADK1, ADK2

Cross-references:
- RHEA: 20827
